L-leucine biosynthesis in Geobacillus sp. (strain Y412MC10)

Class: Amino-acid biosynthesis

Sub-pathway: L-leucine from 3-methyl-2-oxobutanoate
Step 1 of 4: 2-isopropylmalate synthase, gene leuA (GYMC10_4749), UniProt D3EBC1, EC 2.3.3.13
  3-methyl-2-oxobutanoate + acetyl-CoA + H2O = (2S)-2-isopropylmalate + CoA + H(+) [RHEA:21524]
  Cofactors: Mn(2+)
  Location: Cytoplasm
  Evidence for the pathway: by sequence model
